Guanosine Diphosphate
Rattus norvegicus, Comparative Toxicogenomics Database, MeSH D006153

Guanosine Diphosphate binds to protein:
- Rab3a (PMID 7929154)

Interactions in context:
- Guanosine Diphosphate affects the reaction [Serotonin inhibits the reaction [N-(2-(4-(2-methoxyphenyl)-1-piperazinyl)ethyl)-N-(2-pyridinyl)cyclohexanecarboxamide binds to HTR1A protein]] (PMID 21126535)
- [alpha-latrotoxin promotes the reaction [RAB3A protein results in increased cleavage of Guanosine Triphosphate]] promotes the reaction [Guanosine Diphosphate binds to RAB3A protein] (PMID 7929154)
- [black widow spider venom promotes the reaction [RAB3A protein results in increased cleavage of Guanosine Triphosphate]] promotes the reaction [Guanosine Diphosphate binds to RAB3A protein] (PMID 7929154)

Effects on cell and tissue processes:
- [Trichloroethylene affects GDP metabolic process] which results in decreased abundance of Guanosine Diphosphate, in Amniotic Fluid (PMID 35301063)
